Relations of Saccharomyces cerevisiae aldehyde in KEGG, through Pathway Commons
The pairs below are inferred automatically from reactions and complexes. Any citations are for those, not for the pair itself.

aldehyde is produced from fatty acid; primary alcohol.
aldehyde is used to produce primary alcohol.